A KEGG ortholog group

[Pathways]
- Ribosome (map03010)

[Functional classification]
- KEGG Orthology (KO) > Brite Hierarchies > Protein families: genetic information processing > Ribosome
- Ribosome > Ribosomal proteins > Mitochondria/ Chloroplast > Small subunit
- Ribosomal proteins [br01610.html] > Ribosomal proteins in prokaryotes and eukaryotes

Name of this ortholog: small subunit ribosomal protein S35
KEGG ortholog K17413
Symbol: MRPS35

[Genes in model organisms]
- Homo sapiens (human): MRPS35
- Mus musculus (house mouse): Mrps35
- Drosophila melanogaster (fruit fly): mRpS35
- Caenorhabditis elegans (nematode): mrps-35
- Saccharomyces cerevisiae (budding yeast): RSM24
- Arabidopsis thaliana (thale cress): AT3G18240, AT4G21460
- Rattus norvegicus (rat): Mrps35
- Danio rerio (zebrafish): mrps35
- Schizosaccharomyces pombe (fission yeast): rsm24
- Oryza sativa japonica (Japanese rice): 4346021

[Cross-references]
- GO: 0005763

[References]
- Cavdar Koc E et al. The small subunit of the mammalian mitochondrial ribosome. Identification of the full complement of ribosomal proteins present. J Biol Chem 276:19363-74 (2001) doi:10.1074/jbc.M100727200
